ATP-dependent RNA helicase DDX43
KEGG ortholog K17043
Symbol: DDX43
EC: 5.6.2.7

Functional classification
* KEGG Orthology (KO) > Brite Hierarchies > Protein families: genetic information processing > Spliceosome
* Enzymes > 5. Isomerases > 5.6  Isomerases altering macromolecular conformation > 5.6.2  Enzymes altering nucleic acid conformation > 5.6.2.7  DEAD-box RNA helicase
* Spliceosome > Other splicing related proteins > Spliceosome associated proteins (SAPs) > RNA helicase-like proteins

Genes in model organisms
* Homo sapiens (human): DDX43
* Mus musculus (house mouse): Ddx43
* Drosophila melanogaster (fruit fly): CG7878
* Caenorhabditis elegans (nematode): Y54G11A.3
* Rattus norvegicus (rat): Ddx43
* Danio rerio (zebrafish): ddx43

Cross-references
* GO: 0003724

References
* Chen Q et al. Aberrant hypomethylation of DDX43 promoter in myelodysplastic syndrome. Br J Haematol 158:293-6 (2012) PMID:22563673
